GutR - Streptococcaceae
Streptococcaceae, RegPrecise 3

Biological process: Sorbitol utilization
Effector: HPr, phosphocarrier protein; GutB, sorbitol-specific PTS EIIB component
Regulator family: BglG
Regulator type: Transcription factor
Regulation mode: activator
Genomes: Streptococcus mutans UA159 (6 genes); Streptococcus uberis 0140J (6 genes); Streptococcus equi subsp. zooepidemicus MGCS10565 (6 genes)
Most common sites: AAAAAAG-(5)-CTTAATT, AAAAAAG-(5)-CTTAATA

Regulated gene orthologs, most conserved first:
- gutF (Sorbitol-6-phosphate 2-dehydrogenase (EC 1.1.1.140)): 3 of 3 genomes (SMU.308, SUB1705, Sez_0204)
- gutR (Sorbitol utilization transcriptional regulator GutR, BglG family): 3 of 3 genomes (SMU.309, SUB1704, Sez_0205)
- gutM (Glucitol operon activator protein): 3 of 3 genomes (SMU.310, SUB1703, Sez_0206)
- gutC (Sorbitol-specific PTS, EIIC component (EC 2.7.1.69)): 3 of 3 genomes (SMU.311, SUB1702, Sez_0207)
- gutB (Sorbitol-specific PTS, EIIB component (EC 2.7.1.69)): 3 of 3 genomes (SMU.312, SUB1701, Sez_0208)
- gutA (Sorbitol-specific PTS, EIIA component (EC 2.7.1.69)): 3 of 3 genomes (SMU.313, SUB1700, Sez_0209)
